Organism: Thermodesulfovibrio yellowstonii (strain ATCC 51303 / DSM 11347 / YP87)

Sub-pathway: (S)-tetrahydrodipicolinate from L-aspartate
Step 3 of 4: 4-hydroxy-tetrahydrodipicolinate synthase, gene dapA (THEYE_A0933), UniProt B5YKK4, EC 4.3.3.7
  L-aspartate 4-semialdehyde + pyruvate = (2S,4S)-4-hydroxy-2,3,4,5-tetrahydrodipicolinate + H2O + H(+) [RHEA:34171]
  Location: Cytoplasm
  Evidence for the pathway: by sequence model

Pathway: L-lysine biosynthesis via DAP pathway (amino-acid biosynthesis) in Thermodesulfovibrio yellowstonii (strain ATCC 51303 / DSM 11347 / YP87).
